Target: KLHL36
Organism: Homo sapiens
Identifier: Q8N4N3
Protein name: Kelch-like protein 36

Regulation collected from pathway and interaction resources:
Binding partners, no direction known: CUL3 [HINT, InnateDB; PMID 33961781, 34591642, 21145461]

Intercellular roles and location: intracellular